MNXR161068: Phospholipid: diacylglycerol acyltransferase (22:6(4Z,7Z,10Z,13Z,16Z,19Z)/20:5(5Z,8Z,11Z,14Z,17Z)/22:6(4Z,7Z,10Z,13Z,16Z,19Z))

Reaction: 1,2-Diacyl-sn-glycerol(22:6(4Z,7Z,10Z,13Z,16Z,19Z)/20:5(5Z,8Z,11Z,14Z,17Z)) (MNXM1091585) + Phosphatidylcholine(14:0/22:6(4Z,7Z,10Z,13Z,16Z,19Z)) (MNXM1093716) = 1-14:0-2-lysophosphatidylcholine (MNXM1091648) + Triacylglycerol (22:6(4Z,7Z,10Z,13Z,16Z,19Z)/20:5(5Z,8Z,11Z,14Z,17Z)/22:6(4Z,7Z,10Z,13Z,16Z,19Z)) (MNXM1094236)
Not balanced or not checked.
Compounds:
- 1,2-Diacyl-sn-glycerol(22:6(4Z,7Z,10Z,13Z,16Z,19Z)/20:5(5Z,8Z,11Z,14Z,17Z)) (MNXM1091585; biggM:12dgr226n3205n3)
- Phosphatidylcholine(14:0/22:6(4Z,7Z,10Z,13Z,16Z,19Z)) (MNXM1093716; biggM:pc140226n3)
- 1-14:0-2-lysophosphatidylcholine (MNXM1091648; biggM:1agpc140)
- Triacylglycerol (22:6(4Z,7Z,10Z,13Z,16Z,19Z)/20:5(5Z,8Z,11Z,14Z,17Z)/22:6(4Z,7Z,10Z,13Z,16Z,19Z)) (MNXM1094236; biggM:tag226n3205n3226n3)

The same reaction in each source database:
- BiGG PLDAGAT_DHA_EPA_DHA_PC_1_c (Phospholipid: diacylglycerol acyltransferase (22:6(4Z,7Z,10Z,13Z,16Z,19Z)/20:5(5Z,8Z,11Z,14Z,17Z)/22:6(4Z,7Z,10Z,13Z,16Z,19Z))): 1-14:0-2-lysophosphatidylcholine + Triacylglycerol (22:6(4Z,7Z,10Z,13Z,16Z,19Z)/20:5(5Z,8Z,11Z,14Z,17Z)/22:6(4Z,7Z,10Z,13Z,16Z,19Z)) = 1,2-Diacyl-sn-glycerol(22:6(4Z,7Z,10Z,13Z,16Z,19Z)/20:5(5Z,8Z,11Z,14Z,17Z)) + Phosphatidylcholine(14:0/22:6(4Z,7Z,10Z,13Z,16Z,19Z))
